Pathway: L-homocysteine biosynthesis
Organism: Leishmania donovani

Class: Amino-acid biosynthesis

Sub-pathway: L-homocysteine from S-adenosyl-L-homocysteine
Step 1 of 1: Adenosylhomocysteinase, UniProt P36889, EC 3.13.2.1
  S-adenosyl-L-homocysteine + H2O = L-homocysteine + adenosine [RHEA:21708]
  Cofactors: NAD(+)
  Location: Cytoplasm
  Function: Adenosylhomocysteine is a competitive inhibitor of S-adenosyl-L-methionine-dependent methyl transferase reactions; therefore adenosylhomocysteinase may play a key role in the control of methylations via regulation of the intracellular concentration of adenosylhomocysteine.
